Lipoprotein biosynthesis (signal peptide cleavage) in Burkholderia orbicola (strain MC0-3)

Class: Protein modification

Member: Lipoprotein signal peptidase, gene lspA (Bcenmc03_2538), UniProt B1JXC4, EC 3.4.23.36
  Release of signal peptides from bacterial membrane prolipoproteins. Hydrolyzes -Xaa-Yaa-Zaa-|-(S,diacylglyceryl)Cys-, in which Xaa is hydrophobic (preferably Leu), and Yaa (Ala or Ser) and Zaa (Gly or Ala) have small, neutral side chains.
  Location: Cell inner membrane; Multi-pass membrane protein
  Evidence for the pathway: by sequence model
